# small subunit ribosomal protein S24e
KEGG ortholog K02974
Symbol: RP-S24e, RPS24

Pathways:
Ribosome (map03010)
Coronavirus disease - COVID-19 (map05171)

Diseases:
Diamond-Blackfan anemia (H00237)

Functional classification:
KEGG Orthology (KO) > Brite Hierarchies > Protein families: genetic information processing > Ribosome
Ribosome > Ribosomal proteins > Eukaryotes > Small subunit
Ribosome > Ribosomal proteins > Archaea > Small subunit
Ribosomal proteins [br01610.html] > Ribosomal proteins in prokaryotes and eukaryotes

Genes in model organisms:
Homo sapiens (human): RPS24
Mus musculus (house mouse): 118568281, Rps24, Gm4832
Drosophila melanogaster (fruit fly): RpS24
Caenorhabditis elegans (nematode): rps-24
Saccharomyces cerevisiae (budding yeast): RPS24A, RPS24B
Arabidopsis thaliana (thale cress): AT3G04920, AT5G28060
Rattus norvegicus (rat): Rps24l7, Rps24l3, Rps24-ps17, Rps24-ps18, Rps24-ps16, Rps24-ps19, Rps24
Danio rerio (zebrafish): rps24
Schizosaccharomyces pombe (fission yeast): rps2402, rps2401
Oryza sativa japonica (Japanese rice): 4324671, 4328797, 4341282

Cross-references:
COG: COG2004
GO: 0022627

References:
Choesmel V et al. Mutation of ribosomal protein RPS24 in Diamond-Blackfan anemia results in a ribosome biogenesis disorder. Hum Mol Genet 17:1253-63 (2008) doi:10.1093/hmg/ddn015
